MNXR205062: reaction in the MetaNetX namespace

Reaction: 12Z,15Z,18Z,21Z-Tetracosatetraenoic Acid [side 1] + H(+) [side 2] + ADP [side 2] + phosphate [side 2] = 12Z,15Z,18Z,21Z-Tetracosatetraenoic Acid [side 2] + ATP [side 2] + H2O [side 2]
Mass and charge balanced. Transport between compartments.
Compounds:
- 12Z,15Z,18Z,21Z-Tetracosatetraenoic Acid (MNXM1560476; vmhM:M00315), C24H39O2, charge -1, SMILES CCC=CCC=CCC=CCC=CCCCCCCCCCCC(=O)[O-]
- H(+) (MNXM1; mnx:PROTON), H, charge 1, SMILES [H+]
- ADP (MNXM40333; chebi:456216), C10H12N5O10P2, charge -3, SMILES NC1=NC=NC2=C1N=CN2[C@@H]1O[C@H](COP(=O)([O-])OP(=O)([O-])[O-])[C@@H](O)[C@H]1O
- phosphate (MNXM9; chebi:43474), HO4P, charge -2, SMILES [H]OP(=O)([O-])[O-]
- ATP (MNXM3; chebi:30616), C10H12N5O13P3, charge -4, SMILES NC1=NC=NC2=C1N=CN2[C@@H]1O[C@H](COP(=O)([O-])OP(=O)([O-])OP(=O)([O-])[O-])[C@@H](O)[C@H]1O
- H2O (WATER; mnx:WATER), H2O, charge 0, SMILES [H]O[H]

The same reaction in each source database:
- VMH HMR_0395: Water [cytosol] + ATP [cytosol] + 12Z,15Z,18Z,21Z-Tetracosatetraenoic Acid [cytosol] => h [cytosol] + ADP [cytosol] + hydrogenphosphate [cytosol] + 12Z,15Z,18Z,21Z-Tetracosatetraenoic Acid [extracellular]
